Left side:
- dodecanoate: CHEBI:18262; formula C12H23O2, charge -1; SMILES CCCCCCCCCCCC(=O)[O-]
- reduced [NADPH--hemoprotein reductase]: GENERIC:11964; reactive part FMNH2 (CHEBI:57618)
- O2 [dioxygen]: CHEBI:15379; formula O2, charge 0; SMILES O=O
Right side:
- 8-hydroxydodecanoate [8-hydroxylaurate]: CHEBI:167541; formula C12H23O3, charge -1; SMILES CCCCC(O)CCCCCCC(=O)[O-]
- oxidized [NADPH--hemoprotein reductase]: GENERIC:11965; reactive part FMN (CHEBI:58210)
- H2O [water]: CHEBI:15377; formula H2O, charge 0; SMILES O
- H(+) [hydron]: CHEBI:15378; formula H, charge 1; SMILES [H+]
Reaction SMILES (left to right): CCCCCCCCCCCC(=O)[O-].CC1=C(C)C=C2C(=C1)NC1=C(NC(=O)NC1=O)N2C[C@H](O)[C@H](O)[C@H](O)COP(=O)([O-])[O-].O=O>>CCCCC(O)CCCCCCC(=O)[O-].CC1=C(C)C=C2C(=C1)/N=C1/C(=O)[N-]C(=O)N=C1N2C[C@H](O)[C@H](O)[C@H](O)COP(=O)([O-])[O-].[H]O[H].[H+]
Status: approved, chemically balanced.

Enzymes curated in Swiss-Prot (1 proteins, 1 organisms):
- Homo sapiens (Human): CYP4Z1, Cytochrome P450 4Z1 (Q86W10; physiological direction left-to-right; experimental; PMID:19090726, PMID:29018033)

Literature: PMID:19090726, PMID:29018033

These participants make up RHEA:66888: dodecanoate + reduced [NADPH--hemoprotein reductase] + O2 = 8-hydroxydodecanoate + oxidized [NADPH--hemoprotein reductase] + H2O + H(+)
